Pathway: S-adenosyl-L-methionine biosynthesis
Organism: Mycoplasmoides genitalium (strain ATCC 33530 / DSM 19775 / NCTC 10195 / G37) (Mycoplasma genitalium)

Class: Amino-acid biosynthesis

Sub-pathway: S-adenosyl-L-methionine from L-methionine
Step 1 of 1: S-adenosylmethionine synthase, gene metK (MG047), UniProt P47293, EC 2.5.1.6
  L-methionine + ATP + H2O = S-adenosyl-L-methionine + phosphate + diphosphate [RHEA:21080]
  Cofactors: Mg(2+), K(+)
  Location: Cytoplasm
  Function: Catalyzes the formation of S-adenosylmethionine (AdoMet) from methionine and ATP. The overall synthetic reaction is composed of two sequential steps, AdoMet formation and the subsequent tripolyphosphate hydrolysis which occurs prior to release of AdoMet from the enzyme.
  Evidence for the pathway: by sequence model
